Organism: Sus scrofa (Pig)

Sub-pathway: creatine from L-arginine and glycine
Step 1 of 2: Glycine amidinotransferase, mitochondrial, gene GATM, UniProt P50441, EC 2.1.4.1
  L-arginine + glycine => guanidinoacetate + L-ornithine [RHEA:13201]
  4-aminobutanoate + L-arginine => 4-guanidinobutanoate + L-ornithine [RHEA:75939]
  beta-alanine + L-arginine => 3-guanidinopropanoate + L-ornithine [RHEA:75943]
  taurine + L-arginine => taurocyamine + L-ornithine [RHEA:75947]
  Location: Mitochondrion inner membrane
  Function: Transamidinase that catalyzes the transfer of the amidino group of L-arginine onto the amino moiety of acceptor metabolites such as glycine, beta-alanine, gamma-aminobutyric acid (GABA) and taurine yielding the corresponding guanidine derivatives (By similarity). Catalyzes the rate-limiting step of creatine biosynthesis, namely the transfer of the amidino group from L-arginine to glycine to generate guanidinoacetate, which is then methylated by GAMT to form creatine. Provides creatine as a source for ATP generation in tissues with high energy demands, in particular skeletal muscle, heart and brain (By similarity).
  Evidence for the pathway: by similarity

Pathway: creatine biosynthesis (amine and polyamine biosynthesis) in Sus scrofa (Pig).
